Triosephosphate isomerase (gene TPIA, UniProt A7ZEZ4, HMDBP13036); also called TIM, TPI, Triose-phosphate isomerase

Organism: Campylobacter concisus 13826
EC: 5.3.1.1
Specific function: Involved in the gluconeogenesis. Catalyzes stereospecifically the conversion of dihydroxyacetone phosphate (DHAP) to D-glyceraldehyde-3-phosphate (G3P).
Domains: TIM (PF00121)

Reactions:
Glyceraldehyde 3-phosphate = Dihydroxyacetone phosphate (experimental data; R01015)

Pathways:
Biosynthesis of amino acids (map01230); Biosynthesis of secondary metabolites (map01110); Carbon metabolism (map01200); Fructose and mannose metabolism (map00051); gluconeogenesis; glycolysis; Glycolysis / Gluconeogenesis (map00010); Microbial metabolism in diverse environments (map01120)

Gene Ontology:
Biological process: gluconeogenesis; glycolysis
Cellular component: cytoplasm
Molecular function: triose-phosphate isomerase activity